RHEA:53772: lithocholoyl-CoA + chenodeoxycholate = chenodeoxycholoyl-CoA + lithocholate

Left side:
- lithocholoyl-CoA [lithocholyl-CoA(4−)]: CHEBI:87438; formula C45H70N7O18P3S, charge -4; SMILES C[C@H](CCC(=O)SCCNC(=O)CCNC(=O)[C@H](O)C(C)(C)COP(=O)([O-])OP(=O)([O-])OC[C@H]1O[C@@H](n2cnc3c(N)ncnc32)[C@H](O)[C@@H]1OP(=O)([O-])[O-])[C@H]1CC[C@H]2[C@@H]3CC[C@@H]4C[C@H](O)CC[C@]4(C)[C@H]3CC[C@]12C
- chenodeoxycholate: CHEBI:36234; formula C24H39O4, charge -1; SMILES C[C@H](CCC(=O)[O-])[C@H]1CC[C@H]2[C@@H]3[C@H](O)C[C@@H]4C[C@H](O)CC[C@]4(C)[C@H]3CC[C@]12C
Right side:
- chenodeoxycholoyl-CoA [chenodeoxycholoyl-CoA(4−)]: CHEBI:62989; formula C45H70N7O19P3S, charge -4; SMILES C[C@H](CCC(=O)SCCNC(=O)CCNC(=O)[C@H](O)C(C)(C)COP(=O)([O-])OP(=O)([O-])OC[C@H]1O[C@@H](n2cnc3c(N)ncnc32)[C@H](O)[C@@H]1OP(=O)([O-])[O-])[C@H]1CC[C@H]2[C@@H]3[C@H](O)C[C@@H]4C[C@H](O)CC[C@]4(C)[C@H]3CC[C@]12C
- lithocholate: CHEBI:29744; formula C24H39O3, charge -1; SMILES C[C@H](CCC(=O)[O-])[C@H]1CC[C@H]2[C@@H]3CC[C@@H]4C[C@H](O)CC[C@]4(C)[C@H]3CC[C@]12C
Reaction SMILES (left to right): [H][C@]12CC[C@@]3([H])[C@]4([H])CC[C@]([H])([C@]([H])(C)CCC(=O)SCCNC(=O)CCNC(=O)[C@H](O)C(C)(C)COP(=O)([O-])OP(=O)([O-])OC[C@H]5O[C@@H](N6C=NC7=C6N=CN=C7N)[C@H](O)[C@@H]5OP(=O)([O-])[O-])[C@@]4(C)CC[C@]3([H])[C@@]1(C)CC[C@@H](O)C2.[H][C@@]12C[C@H](O)CC[C@]1(C)[C@@]1([H])CC[C@@]3(C)[C@@]([H])(CC[C@]3([H])[C@H](C)CCC(=O)[O-])[C@]1([H])[C@H](O)C2>>[H][C@@]12C[C@H](O)CC[C@]1(C)[C@@]1([H])CC[C@]3(C)[C@@]([H])([C@]([H])(C)CCC(=O)SCCNC(=O)CCNC(=O)[C@H](O)C(C)(C)COP(=O)([O-])OP(=O)([O-])OC[C@H]4O[C@@H](N5C=NC6=C5N=CN=C6N)[C@H](O)[C@@H]4OP(=O)([O-])[O-])CC[C@@]3([H])[C@]1([H])[C@H](O)C2.[H][C@]12CC[C@]3([H])[C@]([H])(CC[C@@]4(C)[C@@]3([H])CC[C@]4([H])[C@H](C)CCC(=O)[O-])[C@@]1(C)CC[C@@H](O)C2
Status: approved, chemically balanced.

Enzymes curated in Swiss-Prot (1 proteins, 1 organisms):
- Clostridium scindens (strain JCM 10418 / VPI 12708): baiF, Bile acid CoA-transferase BaiF (P19413; physiological direction left-to-right; experimental; PMID:22021638)

Literature: PMID:22021638
